Pathway figure: Molecular mechanisms of apical extrusion of Src cells
Paper: Interaction with surrounding normal epithelial cells influences signalling pathways and behaviour of Src-transformed cells. Mihoko Kajita, et al. J Cell Sci. 2010 Jan 15;123(2):171-180. PMC2954245, F8
Candidate Homo sapiens genes, from OCR of the figure and alias matching: MAPK11, PTK2, MAPK1, MAPK10, MAPK12, MAPK9, MAPK3, MAPK13, MAPK8, MAPK14, CDH1

Caption: Molecular mechanisms of apical extrusion of Src cells. In Src cells that are surrounded by normal cells, activity of myosin-II and FAK is increased, leading to activation of the downstream MAPK pathway. Activity of myosin-II, FAK and MAPK is involved in apical extrusion of Src cells. In addition, E-cadherin-based cell-cell adhesions are basally relocalized in a myosin-II- and FAK-dependent manner. N, nucleus.
